MAP17 function in normal cells
Dr. Jekyll and Mr. Hyde: MAP17’s up-regulation, a crosspoint in cancer and inflammatory diseases. José M. García-Heredia, et al. Mol Cancer. 2018;17:80. PMC5896160, F3

MAP17 function in normal cells. MAP17 interaction with PDZK1 allows the assembly of a multimeric and variable complex responsible for cation/anion transport across the membrane. This complex potentiates the uptake of glucose by SGLT1/2 and the subsequent transport of glucose by GLUT1 from basolateral membrane to the bloodstream. Presence of MAP17-PDZK1 complexes in the trans-Golgi network allows cells to adapt to a change in ion transport requirements. The Notch pathway remains inactivated due to NUMB-NICD interaction, which labels NICD for ubiquitination and degradation

Possible Mus musculus genes, matched automatically to the figure's text: Pdzk1, Numb, Csl
